iEC1349_Crooks: Butanoate metabolism
Organism: Escherichia coli ATCC 8739
1 reaction and 2 genes.
The model file names no subsystems; reactions are grouped by the subsystem or pathway that their identifiers have in BiGG, VMH, KEGG or MetaCyc, so a group may be only a fragment of its pathway.

- CO2 + H2O ⇌ H+ + Bicarbonate in the cytosol. HCO3 equilibration reaction (EC 4.2.1.1), encoded by ECOLC_RS18975 or ECOLC_RS17650.

Genes: ECOLC_RS18975, ECOLC_RS17650